Target: MGME1
Organism: Homo sapiens
Identifier: Q9BQP7
Protein name: Mitochondrial genome maintenance exonuclease 1

Regulation collected from pathway and interaction resources:
AR (Androgen receptor) regulates transcription of MGME1 [HTRIdb; PMID 20610535]
FOXP3 (Forkhead box protein P3) regulates transcription of MGME1 [HTRIdb; PMID 20554955]

Intercellular roles and location: intracellular